Curated chemical-gene interactions, Comparative Toxicogenomics Database
Organism: Homo sapiens

The compound results in decreased phosphorylation of protein:
- AKT1 (PMID 20861237)

The compound binds to protein:
- ESR1 (PMID 20861237)

The compound results in decreased activity of protein:
- ESR1 (PMID 20861237)

Interactions in context:
- the compound inhibits the reaction [Estradiol binds to ESR1 protein] (PMID 20861237)

Compound: 3-(4-chlorophenyl)-adamantane-1-carboxylic acid (pyridin-4-ylmethyl)amide (MeSH C548780)
